Curated chemical-gene interactions, Comparative Toxicogenomics Database
Organism: Danio rerio

The compound results in decreased expression of protein:
- tubb6 (PMID 31385694)

Effects on cell and tissue processes:
- the compound results in decreased microtubule polymerization, in Embryo, Nonmammalian (PMID 30165700)

Compound: Nocodazole (MeSH D015739)
